Organism: Homo sapiens

Receptors in cell-cell communication lists:
- CD1A (T-cell surface glycoprotein CD1a): listed by CellTalkDB, Cellinker (via LIANA), LIANA consensus, LRdb, NicheNet v2, OmniPath ligrecextra, Ramilowski 2015, connectomeDB2020, iTALK; secreted ligand; literature supported; PMID 12833155, 15723809, 33961028, 35790773, 36550321, 25642819, 27548435, 31901073, 16189514
- CD1B (T-cell surface glycoprotein CD1b): listed by CellTalkDB, Cellinker (via LIANA), LIANA consensus, LRdb, NicheNet v2, OmniPath ligrecextra, Ramilowski 2015, connectomeDB2020, iTALK; secreted ligand; literature supported; PMID 12118248, 16874306, 14764708, 36587766, 26186194, 37725977, 29054999, 33961781, 27807341, 30610190, 17145710
- KLRD1 (Natural killer cells antigen CD94): listed by CellTalkDB, EMBRACE (via LIANA), LIANA consensus, LRdb, NicheNet v2, OmniPath ligrecextra, Ramilowski 2015, iTALK; putative; PMID 32196115, 18448674, 18083576
- HFE (Hereditary hemochromatosis protein): listed by CellTalkDB, ConnectomeDB2025, EMBRACE (via LIANA), LRdb, OmniPath ligrecextra, Ramilowski 2015, iTALK; literature supported; PMID 10791995, 39128984, 20618438, 9546397, 10638746, 33961781, 15965644, 17145710
- KLRC1 (NKG2-A/NKG2-B type II integral membrane protein): listed by CellTalkDB, LIANA consensus, LRdb, NicheNet v2, OmniPath ligrecextra, Ramilowski 2015, iTALK; putative; PMID 32196115, 18448674, 18083576
- LILRB1 (Leukocyte immunoglobulin-like receptor subfamily B member 1): listed by CellTalkDB, LRdb, NicheNet v2, OmniPath ligrecextra, Ramilowski 2015, connectomeDB2020, iTALK; secreted ligand; literature supported; PMID 12897781, 28636952, 28903331, 30365927, 31694909, 18632577, 16189514, 31273318
- CD247 (T-cell surface glycoprotein CD3 zeta chain): listed by CellTalkDB, EMBRACE (via LIANA), LRdb, OmniPath ligrecextra, Ramilowski 2015, iTALK; putative; PMID 32196115
- CD3G (T-cell surface glycoprotein CD3 gamma chain): listed by CellTalkDB, EMBRACE (via LIANA), LRdb, OmniPath ligrecextra, Ramilowski 2015, iTALK; putative; PMID 32196115
- HLA-F (HLA class I histocompatibility antigen, alpha chain F): listed by CellTalkDB, LRdb, OmniPath ligrecextra, Ramilowski 2015, connectomeDB2020, iTALK; secreted ligand; literature supported; PMID 11169396, 28636952, 33961781, 20483783
- KIR2DL1 (Killer cell immunoglobulin-like receptor 2DL1): listed by CellTalkDB, LIANA consensus, LRdb, OmniPath ligrecextra, Ramilowski 2015, iTALK; putative; PMID 32196115
- KIR2DL3 (Killer cell immunoglobulin-like receptor 2DL3): listed by CellTalkDB, LIANA consensus, LRdb, OmniPath ligrecextra, Ramilowski 2015, iTALK; putative; PMID 32196115
- KIR3DL1 (Killer cell immunoglobulin-like receptor 3DL1): listed by CellTalkDB, LIANA consensus, LRdb, OmniPath ligrecextra, Ramilowski 2015, iTALK; putative; PMID 32196115, 33441440, 27045007, 28218747, 32404419, 24563253, 22020283
- TFRC (Transferrin receptor protein 1): listed by CellTalkDB, EMBRACE (via LIANA), LRdb, OmniPath ligrecextra, Ramilowski 2015, iTALK; putative; PMID 32196115, 20133674, 17145710, 10638746
- CD3D (T-cell surface glycoprotein CD3 delta chain): listed by CellTalkDB, LRdb, OmniPath ligrecextra, Ramilowski 2015, iTALK; putative; PMID 32196115
- LILRB2 (Leukocyte immunoglobulin-like receptor subfamily B member 2): listed by CellTalkDB, LRdb, OmniPath ligrecextra, Ramilowski 2015, iTALK; putative; PMID 32196115, 17056715
- KLRC2 (NKG2-C type II integral membrane protein): listed by CellTalkDB, LIANA consensus, LRdb, OmniPath ligrecextra; PMID 32196115
- CD1C (T-cell surface glycoprotein CD1c): listed by Cellinker (via LIANA), LIANA consensus
- HFE+TFRC: listed by LIANA consensus
- TAP1 (Antigen peptide transporter 1): listed by NicheNet v2
- TAP2 (Antigen peptide transporter 2): listed by NicheNet v2

Ligand: B2M
Protein name: Beta-2-microglobulin